Network: Autophagosome and lysosome fusion, tethering factor, GRASP55
KEGG network element N01722, Homo sapiens
Type: Reference

Definition
LAMP2 == GORASP2 == LC3-II

Steps
1) LAMP2 forms a complex with GORASP2.
2) GORASP2 forms a complex with LC3-II ((MAP1LC3A, MAP1LC3B, MAP1LC3B2, MAP1LC3C)+Phosphatidylethanolamine).

Metabolites
Phosphatidylethanolamine (C00350)

Genes
LAMP2; lysosomal associated membrane protein 2 (GeneID 3920)
GORASP2; golgi reassembly stacking protein 2 (GeneID 26003)
MAP1LC3A; microtubule associated protein 1 light chain 3 alpha (GeneID 84557)
MAP1LC3B; microtubule associated protein 1 light chain 3 beta (GeneID 81631)
MAP1LC3B2; microtubule associated protein 1 light chain 3 beta 2 (GeneID 643246)
MAP1LC3C; microtubule associated protein 1 light chain 3 gamma (GeneID 440738)

Network maps
Autophagy (nt06532)

Pathways
Autophagy - animal (hsa04140)

References
Zhao YG and Zhang H. Autophagosome maturation: An epic journey from the ER to lysosomes. J Cell Biol 218:757-770 (2019) doi:10.1083/jcb.201810099
